Causal activity model. Organism: Saccharomyces cerevisiae S288C.

Other statements:
- CAF120 (located in cellular bud neck) [PMID 25028499]

Gene products: CAF120

Model: CAF120 PMID:25028499 Yeast